Organism: Homo sapiens
Source: CollecTRI2
Regulator class: DNA-binding transcription factor
Content: signed links from curated resources and from text mining of abstracts (ExTRI2); counts in brackets are statements of an increase or a decrease

Targets with no sign in the literature, given a positive sign by the database's default rules (2):
- ZNF195 (zinc finger protein 195): ExTRI2; PMID 10501491
- S100A9 (S100 calcium binding protein A9): ExTRI2; PMID 12167632

Regulator: ZNF71 (zinc finger protein 71)
